A drug

[Properties]
Formula: C33H35N6O7P
Exact mass: 658.2305
Mol weight: 658.64

[Efficacy]
Antineoplastic, beta-Catenin inhibitor

[Targets]
CTNNB1

[Pathways of the targets]
Wnt signaling pathway (hsa04310)
Pathways in cancer (hsa05200)

Name of this drug: Foscenvivint (JAN/INN)
KEGG drug D12445

[Classification]
Target-based classification of drugs > Not elsewhere classified > Environmental information processing > Wnt signaling > CTNNB1

[Cross-references]
CAS: 1422253-38-0
PubChem: 497620858
